TRNA modification in Xanthomonas euvesicatoria pv. vesicatoria (strain 85-10) (Xanthomonas campestris pv. vesicatoria)

Class: tRNA modification

Member: tRNA-cytidine(32) 2-sulfurtransferase, gene ttcA (XCV4328), UniProt Q3BMF4, EC 2.8.1.-
  cytidine(32) in tRNA + S-sulfanyl-L-cysteinyl-[cysteine desulfurase] + AH2 + ATP => 2-thiocytidine(32) in tRNA + L-cysteinyl-[cysteine desulfurase] + A + AMP + diphosphate + H(+) [RHEA:57048]
  Cofactors: Mg(2+), [4Fe-4S] cluster
  Location: Cytoplasm
  Function: Catalyzes the ATP-dependent 2-thiolation of cytidine in position 32 of tRNA, to form 2-thiocytidine (s(2)C32). The sulfur atoms are provided by the cysteine/cysteine desulfurase (IscS) system.
  Evidence for the pathway: by sequence model
